Organism: Homo sapiens
Source: CORUM
Cell line: HEK293
Purification: fluorescent resonance energy transfer
Reference: PMID 22508986

Subunits (3):
- MAPKAPK5 (MAPK activated protein kinase 5): MAP kinase-activated protein kinase 5
- MAPK6 (mitogen-activated protein kinase 6): Mitogen-activated protein kinase 6
- SEPTIN7 (septin 7): Septin-7

Complex: MAPK6-MAPKAPK5-SEPT7 complex
Synonyms: ERK3-MK5-SEPT7 complex
